Type: chemical
Organism: Homo sapiens

Targets:
1. [this chemical] up-regulates the activity of HTR1A by chemical activation. PMID 9760039
2. [this chemical] down-regulates the activity of HTR2B by chemical inhibition. PMID 9459568

Regulator: 8-(2,3-dihydro-1,4-benzodioxin-3-ylmethyl)-1-phenyl-1,3,8-triazaspiro[4.5]decan-4-one
Identifier: CHEBI:91845